Caption: Effect of colonization with P. indica on the expression of genes within the phenylpropanoid biosynthetic pathway. Red colored squares indicate genes upregulated in the comparison of control versus P. indica; blue colored squares indicate down-regulated genes in this comparison. Homologs in Arabidopsis of all upregulated and downregulated soybean genes were mapped to the Arabidopsis KEGG pathway for phenylpropanoid biosynthesis–. Enzyme Commission (EC) codes colored in green boxes represent enzymatic steps present in soybean. Steps involved in biosynthesis of monolignol precursors sinapyl alcohol, coniferal alcohol, and 5-hydroxy-coniferal alcohol are shaded in the orange box. The final steps of production of G and S lignin (shaded brown box) are performed by peroxidases located within the plant cell wall. Biosynthesis of the iron-scavenging coumarin scopoletin is shaded in the pink box.
Paper: Transcriptional responses of soybean roots to colonization with the root endophytic fungus Piriformospora indica reveals altered phenylpropanoid and secondary metabolism. Ruchika Bajaj, et al. Sci Rep. 2018;8:10227. PMC6035220, Figure 4
Pathway figure: Effect of colonization with P
